Curated chemical-gene interactions, Comparative Toxicogenomics Database
Organism: Didelphidae

Interactions in context:
- the compound inhibits the reaction [FGF23 protein results in decreased uptake of Phosphates] (PMID 12032146)

Compound: SU 5402 (MeSH C105686)
